CD37 antigen
KEGG ortholog K06475
Symbol: CD37, TSPAN26

Pathways:
Hematopoietic cell lineage (map04640)

Functional classification:
KEGG Orthology (KO) > Brite Hierarchies > Protein families: signaling and cellular processes > Exosome
KEGG Orthology (KO) > Brite Hierarchies > Protein families: signaling and cellular processes > CD molecules
Exosome > Exosomal proteins > Exosomal proteins of haemopoietic cells  (B-cell, T-cell, DC-cell, reticulocyte, and mast cell)
CD molecules > Proteins

Genes in model organisms:
Homo sapiens (human): CD37
Mus musculus (house mouse): Cd37
Rattus norvegicus (rat): Cd37

References:
Classon BJ et al. The primary structure of the human leukocyte antigen CD37, a species homologue of the rat MRC OX-44 antigen. J Exp Med 169:1497-502 (1989) PMID:2466944
Lapalombella R et al. Tetraspanin CD37 directly mediates transduction of survival and apoptotic signals. Cancer Cell 21:694-708 (2012) doi:10.1016/j.ccr.2012.03.040
